Urea degradation in Burkholderia orbicola (strain AU 1054)

Class: Nitrogen metabolism

Sub-pathway: CO(2) and NH(3) from urea (urease route)
Step 1 of 1: Urease subunit gamma, gene ureA (Bcen_0423), UniProt Q1BYH0, EC 3.5.1.5
  urea + 2 H2O + H(+) = hydrogencarbonate + 2 NH4(+) [RHEA:20557]
  Location: Cytoplasm
  Evidence for the pathway: by sequence model
Step 1 of 1: Urease subunit beta, gene ureB (Bcen_0422), UniProt Q1BYH1, EC 3.5.1.5
  urea + 2 H2O + H(+) = hydrogencarbonate + 2 NH4(+) [RHEA:20557]
  Location: Cytoplasm
  Evidence for the pathway: by sequence model
Step 1 of 1: Urease subunit alpha, gene ureC (Bcen_0421), UniProt Q1BYH2, EC 3.5.1.5
  urea + 2 H2O + H(+) = hydrogencarbonate + 2 NH4(+) [RHEA:20557]
  Cofactors: Ni cation
  Location: Cytoplasm
  Evidence for the pathway: by sequence model
